Organism: Laribacter hongkongensis (strain HLHK9)

Sub-pathway: succinate from succinyl-CoA (ligase route)
Step 1 of 1: Succinate--CoA ligase [ADP-forming] subunit beta, gene sucC (LHK_02412), UniProt C1DB55, EC 6.2.1.5
  succinyl-CoA + ADP + phosphate => succinate + ATP + CoA [RHEA:17661]
  succinyl-CoA + GDP + phosphate => GTP + succinate + CoA [RHEA:22120]
  Cofactors: Mg(2+)
  Evidence for the pathway: by sequence model

Pathway: tricarboxylic acid cycle (carbohydrate metabolism) in Laribacter hongkongensis (strain HLHK9).
